Phosphocreatine
Rattus norvegicus, Comparative Toxicogenomics Database, MeSH D010725

Phosphocreatine results in decreased expression of mRNA:
- Bbc3, Mapk7, Pdgfra, Ptgs2 (PMID 37597758)

Phosphocreatine results in decreased expression of protein:
- Bbc3 (PMID 37597758)

Phosphocreatine results in increased expression of mRNA:
- Mir143 (PMID 37597758)

Interactions in context:
- Phosphocreatine inhibits the reaction [Doxorubicin results in increased expression of BAX protein] (PMID 34358621, 37597758, 39043266)
- Phosphocreatine inhibits the reaction [Pyruvaldehyde results in increased expression of BAX protein] (PMID 34455488)
- Phosphocreatine inhibits the reaction [Streptozocin results in increased expression of BAX protein] (PMID 34455488)
- Phosphocreatine inhibits the reaction [Doxorubicin results in increased expression of BBC3 mRNA] (PMID 37597758)
- Phosphocreatine inhibits the reaction [Doxorubicin results in increased expression of BBC3 protein] (PMID 37597758)
- Phosphocreatine inhibits the reaction [Doxorubicin results in decreased expression of BCL2 protein] (PMID 39043266)
- Phosphocreatine inhibits the reaction [Pyruvaldehyde results in decreased expression of BCL2 protein] (PMID 34455488)
- Phosphocreatine inhibits the reaction [Streptozocin results in decreased expression of BCL2 protein] (PMID 34455488)
- 7-oxozeanol inhibits the reaction [Phosphocreatine inhibits the reaction [Doxorubicin results in increased cleavage of CASP3 protein]] (PMID 34358621)
- Phosphocreatine inhibits the reaction [Doxorubicin results in increased cleavage of CASP3 protein] (PMID 34358621, 37597758, 39043266)
- Phosphocreatine inhibits the reaction [Pyruvaldehyde results in decreased expression of CASP3 protein] (PMID 34455488)
- Phosphocreatine inhibits the reaction [Pyruvaldehyde results in increased expression of CASP3 protein modified form] (PMID 34455488)
- Phosphocreatine inhibits the reaction [Streptozocin results in decreased expression of CASP3 protein] (PMID 34455488)
- Phosphocreatine inhibits the reaction [Streptozocin results in increased expression of CASP3 protein modified form] (PMID 34455488)
- Phosphocreatine inhibits the reaction [Pyruvaldehyde results in decreased expression of CASP9 protein] (PMID 34455488)
- Phosphocreatine inhibits the reaction [Streptozocin results in decreased expression of CASP9 protein] (PMID 34455488)
- Phosphocreatine promotes the reaction [Doxorubicin results in decreased expression of CTGF mRNA] (PMID 37597758)
- Phosphocreatine promotes the reaction [Doxorubicin results in decreased expression of CTNND1 mRNA] (PMID 37597758)
- Phosphocreatine inhibits the reaction [Doxorubicin affects the localization of CYCS protein] (PMID 39043266)
- Phosphocreatine inhibits the reaction [Pyruvaldehyde results in increased expression of CYCS protein] (PMID 34455488)
- Phosphocreatine inhibits the reaction [Streptozocin results in increased expression of CYCS protein] (PMID 34455488)
- Phosphocreatine inhibits the reaction [Doxorubicin results in decreased expression of FOXO3 protein] (PMID 34358621)
- Phosphocreatine inhibits the reaction [2-(4-morpholinyl)-8-phenyl-4H-1-benzopyran-4-one results in decreased phosphorylation of GSK3B protein] (PMID 34455488)
- Phosphocreatine inhibits the reaction [Pyruvaldehyde results in decreased phosphorylation of GSK3B protein] (PMID 34455488)
- Phosphocreatine inhibits the reaction [Streptozocin results in decreased phosphorylation of GSK3B protein] (PMID 34455488)
- Phosphocreatine promotes the reaction [Doxorubicin results in decreased expression of IGF1R mRNA] (PMID 37597758)
- Phosphocreatine inhibits the reaction [Pyruvaldehyde results in decreased secretion of INS1 protein] (PMID 34455488)
- Phosphocreatine inhibits the reaction [Streptozocin results in decreased secretion of INS1 protein] (PMID 34455488)
- Phosphocreatine inhibits the reaction [2-(4-morpholinyl)-8-phenyl-4H-1-benzopyran-4-one results in decreased phosphorylation of IRS1 protein] (PMID 34455488)
- Phosphocreatine inhibits the reaction [Pyruvaldehyde results in decreased phosphorylation of IRS1 protein] (PMID 34455488)
- Phosphocreatine inhibits the reaction [Streptozocin results in decreased phosphorylation of IRS1 protein] (PMID 34455488)
- Phosphocreatine inhibits the reaction [Dietary Fats results in decreased activity of LPL protein] (PMID 37648050)
- 7-oxozeanol inhibits the reaction [Phosphocreatine inhibits the reaction [Doxorubicin results in decreased expression of MAP3K7 protein]] (PMID 34358621)
- Phosphocreatine inhibits the reaction [Doxorubicin results in decreased expression of MAP3K7 protein] (PMID 34358621)
- Phosphocreatine inhibits the reaction [Doxorubicin results in increased expression of MAP3K7 protein] (PMID 34358621)
- Phosphocreatine inhibits the reaction [Doxorubicin results in increased expression of MAPK7 mRNA] (PMID 37597758)
- Phosphocreatine inhibits the reaction [Doxorubicin results in decreased expression of MIR143 mRNA] (PMID 37597758)
- Phosphocreatine affects the reaction [Doxorubicin affects the expression of NFE2L2 protein] (PMID 39043266)
- Phosphocreatine inhibits the reaction [Doxorubicin results in decreased expression of NFE2L2 protein] (PMID 34358621, 37597758)
- Phosphocreatine inhibits the reaction [Doxorubicin results in increased expression of PDGFRA mRNA] (PMID 37597758)
- Phosphocreatine inhibits the reaction [Doxorubicin results in decreased expression of PPARGC1A protein] (PMID 39043266)
- Phosphocreatine inhibits the reaction [2-(4-morpholinyl)-8-phenyl-4H-1-benzopyran-4-one results in increased expression of PPID protein] (PMID 34455488)
- Phosphocreatine inhibits the reaction [Pyruvaldehyde results in increased expression of PPID protein] (PMID 34455488)
- Phosphocreatine inhibits the reaction [Streptozocin results in increased expression of PPID protein] (PMID 34455488)
- Phosphocreatine inhibits the reaction [Doxorubicin results in increased expression of PTGS2 mRNA] (PMID 37597758)
- Phosphocreatine inhibits the reaction [Doxorubicin results in increased expression of RIPK3 protein] (PMID 34358621)
- Phosphocreatine inhibits the reaction [Doxorubicin results in decreased expression of SOD2 protein] (PMID 37597758)
- Phosphocreatine inhibits the reaction [Doxorubicin results in decreased expression of SOD3 protein] (PMID 34358621)
- Phosphocreatine inhibits the reaction [2-(4-morpholinyl)-8-phenyl-4H-1-benzopyran-4-one results in increased phosphorylation of STAT3 protein] (PMID 34455488)
- Phosphocreatine inhibits the reaction [Pyruvaldehyde results in increased phosphorylation of STAT3 protein] (PMID 34455488)
- Phosphocreatine inhibits the reaction [Streptozocin results in increased phosphorylation of STAT3 protein] (PMID 34455488)
- STAT3 protein results in increased susceptibility to Phosphocreatine (PMID 34455488)

Effects on cell and tissue processes:
- Phosphocreatine inhibits the reaction [2-(4-morpholinyl)-8-phenyl-4H-1-benzopyran-4-one results in decreased activation of protein kinase B activity], in Insulin-Secreting Cells, Cell Line, Tumor (PMID 34455488)
- Phosphocreatine inhibits the reaction [Pyruvaldehyde results in decreased activation of protein kinase B activity], in Insulin-Secreting Cells, Cell Line, Tumor (PMID 34455488)
- Phosphocreatine inhibits the reaction [Streptozocin results in decreased activation of protein kinase B activity], in Pancreas (PMID 34455488)
- Phosphocreatine inhibits the reaction [Pyruvaldehyde results in decreased aerobic respiration], in Insulin-Secreting Cells, Cell Line, Tumor, Mitochondria (PMID 34455488)
- [Saccharin affects amine metabolic process] which results in decreased abundance of Phosphocreatine, in Plasma (PMID 35588986)
- Phosphocreatine inhibits the reaction [Doxorubicin results in increased apoptotic process], in Myocardium (PMID 34358621)
- Phosphocreatine inhibits the reaction [Doxorubicin results in increased apoptotic process], in Embryo, Mammalian, Heart Ventricles, Cell Line (PMID 34358621)
- Phosphocreatine inhibits the reaction [[Doxorubicin affects ATP metabolic process] which results in decreased abundance of Adenosine Triphosphate], in Myocardium (PMID 34358621)
- Phosphocreatine inhibits the reaction [Doxorubicin results in decreased cellular metabolic process], in Embryo, Mammalian, Heart Ventricles, Cell Line (PMID 34358621)
- Phosphocreatine inhibits the reaction [Doxorubicin results in decreased cellular respiration], in Kidney, Mitochondria (PMID 39043266)
- Phosphocreatine inhibits the reaction [[Dietary Fats affects cholesterol metabolic process] which results in increased abundance of Cholesterol], in Serum (PMID 37648050)
- Phosphocreatine inhibits the reaction [[Dietary Fats affects cholesterol metabolic process] which results in increased abundance of Cholesterol, LDL], in Serum (PMID 37648050)
- Phosphocreatine affects the reaction [Doxorubicin results in increased collagen fibril organization], in Myocardium (PMID 34358621)
- Phosphocreatine inhibits the reaction [Doxorubicin results in decreased creatine kinase activity], in Myocardium (PMID 34358621)
- Phosphocreatine inhibits the reaction [[Doxorubicin affects creatinine metabolic process] which results in increased abundance of Creatinine], in Serum (PMID 39043266)
- Phosphocreatine inhibits the reaction [[Doxorubicin results in increased detection of oxidative stress] which results in decreased abundance of Glutathione], in Kidney (PMID 39043266)
- Phosphocreatine inhibits the reaction [[Doxorubicin results in increased detection of oxidative stress] which results in increased abundance of Malondialdehyde], in Kidney (PMID 39043266)
- Phosphocreatine inhibits the reaction [[Doxorubicin results in increased detection of oxidative stress] which results in increased superoxide dismutase activity], in Kidney (PMID 39043266)
- Phosphocreatine inhibits the reaction [Streptozocin results in increased glutathione metabolic process], in Pancreas (PMID 34455488)
- Phosphocreatine inhibits the reaction [[Streptozocin results in increased glutathione metabolic process] which results in decreased abundance of Glutathione], in Pancreas (PMID 34455488)
- Phosphocreatine inhibits the reaction [Dietary Fats results in decreased glutathione peroxidase activity], in Serum (PMID 37648050)
- Phosphocreatine inhibits the reaction [Doxorubicin results in increased inflammatory response], in Myocardium (PMID 34358621)
- Phosphocreatine inhibits the reaction [[Dietary Fats results in increased lipid oxidation] which results in increased abundance of Malondialdehyde], in Liver (PMID 37648050)
- Phosphocreatine inhibits the reaction [Streptozocin results in increased lipid oxidation], in Pancreas (PMID 34455488)
- Phosphocreatine inhibits the reaction [[Streptozocin results in increased lipid oxidation] which results in increased abundance of Malondialdehyde], in Pancreas (PMID 34455488)
- Phosphocreatine inhibits the reaction [Streptozocin results in decreased maintenance of cell number], in Insulin-Secreting Cells (PMID 34455488)
- Phosphocreatine inhibits the reaction [Doxorubicin affects mitochondrial permeability transition pore complex], in Embryo, Mammalian, Heart Ventricles, Cell Line (PMID 34358621)
- Phosphocreatine inhibits the reaction [Doxorubicin results in increased necroptotic process], in Myocardium (PMID 34358621)
- Phosphocreatine inhibits the reaction [Pyruvaldehyde results in increased negative regulation of cell population proliferation], in Insulin-Secreting Cells, Cell Line, Tumor (PMID 34455488)
- Phosphocreatine inhibits the reaction [Pyruvaldehyde results in increased negative regulation of cell size], in Insulin-Secreting Cells, Cell Line, Tumor (PMID 34455488)
- Phosphocreatine inhibits the reaction [Pyruvaldehyde results in increased negative regulation of mitochondrial membrane potential], in Insulin-Secreting Cells, Cell Line, Tumor, Mitochondria (PMID 34455488)
- Phosphocreatine inhibits the reaction [Pyruvaldehyde results in increased negative regulation of mitochondrion organization], in Insulin-Secreting Cells, Cell Line, Tumor, Mitochondria (PMID 34455488)
- Phosphocreatine inhibits the reaction [Streptozocin results in increased negative regulation of superoxide dismutase activity], in Pancreas (PMID 34455488)
- [Trichloroethylene affects phosphocreatine metabolic process] which results in increased abundance of Phosphocreatine, in Amniotic Fluid (PMID 35301063)
- Phosphocreatine inhibits the reaction [2-(4-morpholinyl)-8-phenyl-4H-1-benzopyran-4-one results in increased positive regulation of apoptotic process], in Insulin-Secreting Cells, Cell Line, Tumor (PMID 34455488)
- Phosphocreatine inhibits the reaction [Doxorubicin results in increased positive regulation of apoptotic process], in Myoblasts, Cardiac, Cell Line (PMID 37597758)
- Phosphocreatine inhibits the reaction [Pyruvaldehyde results in increased positive regulation of apoptotic process], in Insulin-Secreting Cells, Cell Line, Tumor (PMID 34455488)
- Phosphocreatine inhibits the reaction [Streptozocin results in increased positive regulation of apoptotic process], in Islets of Langerhans (PMID 34455488)
- Phosphocreatine inhibits the reaction [Pyruvaldehyde results in increased positive regulation of cytosolic calcium ion concentration], in Insulin-Secreting Cells, Cell Line, Tumor (PMID 34455488)
- Phosphocreatine inhibits the reaction [Doxorubicin results in increased positive regulation of reactive oxygen species biosynthetic process], in Myoblasts, Cardiac, Cell Line (PMID 37597758)
- Phosphocreatine inhibits the reaction [Pyruvaldehyde results in increased positive regulation of reactive oxygen species biosynthetic process], in Insulin-Secreting Cells, Cell Line, Tumor (PMID 34455488)
- Phosphocreatine inhibits the reaction [[Doxorubicin affects reactive oxygen species metabolic process] which results in increased abundance of Reactive Oxygen Species], in Embryo, Mammalian, Heart Ventricles, Cell Line (PMID 34358621)
- [Cisplatin affects regulation of metabolic process] which results in increased abundance of Phosphocreatine, in Urine (PMID 31926187)
- Phosphocreatine inhibits the reaction [[Doxorubicin results in increased release of cytochrome c from mitochondria] which affects the localization of CYCS protein], in Kidney, Mitochondria (PMID 39043266)
- Phosphocreatine inhibits the reaction [Dietary Fats results in decreased superoxide dismutase activity], in Liver (PMID 37648050)
- Phosphocreatine inhibits the reaction [Doxorubicin results in increased superoxide dismutase activity], in Kidney (PMID 39043266)
- Phosphocreatine inhibits the reaction [Dietary Fats results in decreased triglyceride lipase activity], in Liver (PMID 37648050)
- Phosphocreatine inhibits the reaction [[Dietary Fats affects triglyceride metabolic process] which results in increased abundance of Triglycerides], in Serum (PMID 37648050)
